Spermidine biosynthesis in Saccharolobus islandicus (strain M.16.27) (Sulfolobus islandicus)

Class: Amine and polyamine biosynthesis

Sub-pathway: spermidine from putrescine
Step 1 of 1: Polyamine aminopropyltransferase, gene speE (M1627_1436), UniProt C3N5P4, EC 2.5.1.16
  S-adenosyl 3-(methylsulfanyl)propylamine + putrescine = S-methyl-5'-thioadenosine + spermidine + H(+) [RHEA:12721]
  Location: Cytoplasm
  Function: Catalyzes the irreversible transfer of a propylamine group from the amino donor S-adenosylmethioninamine (decarboxy-AdoMet) to putrescine (1,4-diaminobutane) to yield spermidine.
  Evidence for the pathway: by sequence model
